# crossover junction endodeoxyribonuclease RusA
KEGG ortholog K01160
Symbol: rusA
EC: 3.1.21.10

Functional classification:
KEGG Orthology (KO) > Brite Hierarchies > Protein families: genetic information processing > DNA repair and recombination proteins
Enzymes > 3. Hydrolases > 3.1  Acting on ester bonds > 3.1.21  Endodeoxyribonucleases producing 5'-phosphomonoesters > 3.1.21.10  crossover junction endodeoxyribonuclease
DNA repair and recombination proteins > Prokaryotic type > DSBR (double strand breaks repair) > HR (homologous recombination) > RecBC pathway proteins

Genes in model organisms:
Escherichia coli K-12 MG1655: rusA

Cross-references:
GO: 0008821

References:
Macmaster R et al. RusA Holliday junction resolvase: DNA complex structure--insights into selectivity and specificity. Nucleic Acids Res 34:5577-84 (2006) PMID:17028102
Sharples GJ et al. RusA proteins from the extreme thermophile Aquifex aeolicus and lactococcal phage r1t resolve Holliday junctions. Mol Microbiol 44:549-59 (2002) PMID:11972790
